A KEGG ortholog group

Pathways
Lysosome (map04142)
Cholesterol metabolism (map04979)

Functional classification
KEGG Orthology (KO) > Brite Hierarchies > Protein families: genetic information processing > Membrane trafficking
KEGG Orthology (KO) > Brite Hierarchies > Protein families: signaling and cellular processes > Transporters
Membrane trafficking > Exocytosis > Others > ER-PM contacts associated proteins
Membrane trafficking > Endoplasmic reticulum (ER) - Golgi transport > Others > Oxysterol-binding proteins
Transporters > Other transporters > Electrochemical potential-driven transporters

This ortholog is oxysterol-binding protein-related protein 5.
KEGG ortholog K20464
Symbol: OSBPL5, ORP5

Genes in model organisms
Homo sapiens (human): OSBPL5
Mus musculus (house mouse): Osbpl5
Rattus norvegicus (rat): Osbpl5
Danio rerio (zebrafish): osbpl5

Cross-references
GO: 0001786 0005548 0008142 0070273
TC: 2.D.1.1

References
Chung J et al. INTRACELLULAR TRANSPORT. PI4P/phosphatidylserine countertransport at ORP5- and ORP8-mediated ER-plasma membrane contacts. Science 349:428-32 (2015) doi:10.1126/science.aab1370
